Enzyme: F420H2:quinone oxidoreductase
EC 1.1.98.4
Class: Oxidoreductases > Acting on the CH-OH group of donors > With other, known, physiological acceptors
Systematic name: quinol:coenzyme-F420 oxidoreductase
Also called: FqoF protein

[Reaction]
a quinol + oxidized coenzyme F420 = a quinone + reduced coenzyme F420

[Reactions in KEGG]
Hydroquinone + Coenzyme F420 <=> Quinone + Reduced coenzyme F420 (R10572)

[Substrates]
quinol; oxidized coenzyme F420

[Products]
quinone; reduced coenzyme F420

[Comment]
An enzyme complex that contains FAD and iron-sulfur clusters. The enzyme has been described in the archaea Methanosarcina mazei and Archaeoglobus fulgidus.

[Orthologs]
F420H2:quinone oxidoreductase subunit A (fqoA, K22171)
F420H2:quinone oxidoreductase subunit B/C (fqoBC, K22172)
F420H2:quinone oxidoreductase subunit L (fqoL, K22179)
F420H2:quinone oxidoreductase subunit I (fqoI, K22176)
F420H2:quinone oxidoreductase subunit M (fqoM, K22180)
F420H2:quinone oxidoreductase subunit D (fqoD, K22173)
F420H2:quinone oxidoreductase subunit N (fqoN, K22181)
F420H2:quinone oxidoreductase subunit K (fqoK, K22178)
F420H2:quinone oxidoreductase subunit F (fqoF, K22174)
F420H2:quinone oxidoreductase subunit J (fqoJ, K22177)
F420H2:quinone oxidoreductase subunit H (fqoH, K22175)

[History]
EC 1.1.98.4 created 2013

[References]
Bruggemann H et al. Structure of the F420H2:quinone oxidoreductase of Archaeoglobus fulgidus identification and overproduction of the F420H2-oxidizing subunit. Eur J Biochem 267:5810-4 (2000) PMID:10971593
Kunow J et al. F420H2: quinone oxidoreductase from Archaeoglobus fulgidus. Characterization of a membrane-bound multisubunit complex containing FAD and iron-sulfur clusters. Eur J Biochem 223:503-11 (1994) PMID:8055920
Abken H-J and Deppenmeier U. Purification and properties of an F420H2 dehydrogenase from Methanosarcina mazei Go1. FEMS Microbiol Lett 154:231-237 (1997)
